# grd-11
Organism: Caenorhabditis elegans

Receptors in cell-cell communication lists:
- ptc-1 (Protein patched homolog 1): listed by Armingol 2022; Hedgehog signaling; membrane-bound; DHH to PTCH1; literature supported